Kinetic measurements of one enzymatic reaction
Mus musculus: enzyme, Cntfr (O88507), Jak1 (P52332), Ifna1 (P01572), Stat1 (P42225), Socs1 (O35716), Ptpn11 (P35235), Cntfr (O88507), Jak1 (P52332), Ifna1 (P01572), Ptpn11 (P35235), Socs1 (O35716), Stat1 (P42225). Source: Control mechanism of JAK/STAT signal transduction pathway (PMID 12527385).
  - forward direction; tissue liver; unimolecular rate constant 0.003 s^-1

Reaction: ((IFNRJ2_activated)(SHP2)(SOCS1)(STAT1)) <-> STAT1 + SHP2 + SOCS1 + IFNRJ2_activated (SABIO-RK)